MNXR189278: xanthan synthase

Reaction: 4,6-CH3(COO-)C-beta-D-Man-(1->4)-beta-GlcA-(1->2)-6-O-acetyl-alpha-D-Man-(1->3)-beta-D-Glc-(1->4)-alpha-D-Glc-PP-Und (MNXM10150) = Xanthan (MNXM1104692) + di-trans,octa-cis-undecaprenyl diphosphate (MNXM1364683)
Not balanced or not checked.
Compounds:
- 4,6-CH3(COO-)C-beta-D-Man-(1->4)-beta-GlcA-(1->2)-6-O-acetyl-alpha-D-Man-(1->3)-beta-D-Glc-(1->4)-alpha-D-Glc-PP-Und (MNXM10150; metacycM:CPD-12783), C90H140O36P2, charge -4, SMILES C/C=C(/C)CC/C=C(/C)CC/C=C(/C)CC/C=C(/C)CC/C=C(/C)CC/C=C(/C)CC/C=C(/C)CC/C=C(/C)CC/C=C(\C)CC/C=C(\C)CC/C=C(\C)COP(=O)([O-])OP(=O)([O-])O[C@H]1O[C@H](CO)[C@@H](O[C@@H]2O[C@H](CO)[C@@H](O)[C@H](O[C@H]3O[C@H](COC(C)=O)[C@@H](O)[C@H](O)[C@@H]3O[C@@H]3O[C@H](C(=O)[O-])[C@@H](O[C@@H]4O[C@@H]5COC(C)(C(=O)[O-])O[C@H]5[C@H](O)[C@@H]4O)[C@H](O)[C@H]3O)[C@H]2O)[C@H](O)[C@H]1O
- Xanthan (MNXM1104692; seedM:cpd28348), C70H100O57*2, charge -4, SMILES [*][C@H]1[C@H](O[C@H]2O[C@H](COC(C)=O)[C@@H](O)[C@H](O)[C@@H]2O[C@@H]2O[C@H](C(=O)[O-])[C@@H](O[C@@H]3O[C@@H]4COC(C)(C(=O)[O-])O[C@H]4[C@H](O)[C@@H]3O)[C@H](O)[C@H]2O)[C@@H](O)[C@H](O[C@H]2[C@H](O)[C@@H](O)[C@@H](O[C@H]3[C@H](O[C@H]4O[C@H](COC(C)=O)[C@@H](O)[C@H](O)[C@@H]4O[C@@H]4O[C@H](C(=O)[O-])[C@@H](O[C@@H]5O[C@@H]6COC(C)(C(=O)[O-])O[C@H]6[C@H](O)[C@@H]5O)[C@H](O)[C@H]4O)[C@@H](O)[C@H](O[C@H]4[C@H](O)[C@@H](O)[C@@H]([*])O[C@@H]4CO)O[C@@H]3CO)O[C@@H]2CO)O[C@@H]1CO
- di-trans,octa-cis-undecaprenyl diphosphate (MNXM1364683; chebi:58405), C55H89O7P2, charge -3, SMILES CC(C)=CCC/C(C)=C/CC/C(C)=C/CC/C(C)=C\CC/C(C)=C\CC/C(C)=C\CC/C(C)=C\CC/C(C)=C\CC/C(C)=C\CC/C(C)=C\CC/C(C)=C\COP(=O)([O-])OP(=O)([O-])[O-]

The same reaction in each source database:
- ModelSEED rxn22148 (xanthan synthase; RXN-11799.c): 4,6-CH3(COO-)C-D-Man-beta-(1->4)-GlcA-beta-(1->2)-6-O-acetyl-D-Man-alpha-(1->3)-D-Glc-beta-(1->4)-D-Glc-alpha-1-diphospho-ditrans,octacis-undecaprenol = Bactoprenyl diphosphate + Xanthan
